# Dimercaprol
KEGG compound C02924
Also called: 2,3-Mercaptopropanol; 2,3-Dimercapto-1-propanol; British anti-lewisite

Properties
Formula: C3H8OS2
Exact mass: 124.0017
Mol weight: 124.23

Comment
Same as: D00167

Cross-references
CAS: 59-52-9
PubChem: 5847
ChEBI: 64198
NIKKAJI: J2.808H
